Curated chemical-gene interactions, Comparative Toxicogenomics Database
Organism: Gasterosteus aculeatus

The compound results in increased activity of protein:
- ESR1 (PMID 22000336)

Compound: Estriol (MeSH D004964)
